Relations of Homo sapiens AFF4 in Comparative Toxicogenomics Database, through Pathway Commons
Gene-to-gene relations here were derived automatically, often by joining two papers through a shared chemical. They need not mean that one gene acts on the other.

AFF4 has its expression controlled by INS [PMID 28628672]; NOG [PMID 27188386].
AFF4 has its state changed by ABCB1 [PMID 25728017, 28903495]; ALAD [PMID 16341691, 19515364, 20510440, 28903495, 30025905, 30081045]; ALDH2 [PMID 28212632, 28903495]; AQP7 [PMID 11972053, 32406909]; AQP9 [PMID 11972053, 19341753, 32406909]; AS3MT [PMID 28537708, 32406909]; BACH1 [PMID 28903495, 36096218]; CTSL [PMID 23968587, 32406909]; GCLM [PMID 25728017, 28903495]; GSTO1 [PMID 16930657, 32406909]; GSTT1 [PMID 25728017, 28903495]; HECTD4 [PMID 28212632, 28903495]; MT2A [PMID 22005883, 28903495]; MYL2 [PMID 28212632, 28903495]; PNP [PMID 12928150, 19248796, 32406909]; SLC11A2 [PMID 25483413, 28903495]; SLC4A7 [PMID 17687451, 28903495]; SLCO1B1 [PMID 16479312, 32406909]; STIM1 [PMID 24953315, 28903495]; TRPC1 [PMID 24953315, 28903495]; VDR [PMID 19515364, 20692022, 23433214, 28903495].
AFF4 is affected by (-)-demecolcine [PMID 23649840]; 1-nitropyrene [PMID 19041380]; 17beta-hydroxy-5alpha-androstan-3-one [PMID 29581250]; 3-isobutyl-1-methyl-7H-xanthine [PMID 28628672]; Aroclor 1254 [PMID 16934159]; Arsenic [PMID 19945496]; Arsenic Trioxide [PMID 20458559]; CGP 52608 [PMID 28238834]; Copper [PMID 20971185]; Enterolactone [PMID 19167446]; FR900359 [PMID 37730182]; N(alpha)-methyl-L-tryptophan [PMID 31054353]; Resveratrol [PMID 25311616]; Zinc deficiency [PMID 18593933]; acrolein [PMID 32699268, 32845096]; acrylamide [PMID 32763439]; aflatoxin B1 [PMID 21641981, 27153756, 30157460]; alpha-pinene [PMID 32699268]; arsenite(3-) [PMID 32406909]; benzo[a]pyrene [PMID 21714911, 21871943, 26001963, 27901495]; benzo[a]pyrene diol epoxide I [PMID 19150397]; bisphenol A [PMID 22576693, 28628672]; bisphenol F [PMID 28628672]; bortezomib [PMID 20977926]; caffeine [PMID 35688186].
AFF4 is affected by cobalt dichloride [PMID 19320972]; copper(II) sulfate [PMID 19549813]; coumarin [PMID 35688186]; coumestrol [PMID 19167446]; crocidolite asbestos [PMID 18687144]; cyclosporin A [PMID 25562108]; dexamethasone [PMID 28628672]; dimethylarsinous acid [PMID 23487506]; dorsomorphin [PMID 27188386]; doxorubicin [PMID 29803840]; endosulfan [PMID 26615145]; ethyl methanesulfonate [PMID 23649840]; formaldehyde [PMID 20655997, 23649840]; geldanamycin [PMID 26705709]; geraniol [PMID 27683099]; hydrogen peroxide [PMID 18951874]; indometacin [PMID 28628672]; lead(0) [PMID 28903495]; leflunomide [PMID 28988120]; mercury dichloride [PMID 27188386]; methyl methanesulfonate [PMID 23649840]; methylmercury chloride [PMID 28001369]; ozone [PMID 32699268, 32845096]; paracetamol [PMID 21420995, 29067470]; phenylmercury acetate [PMID 26272509, 27188386].
AFF4 is affected by ribonucleotide; sodium arsenite [PMID 25493608]; theophylline [PMID 18951874]; thimerosal [PMID 27188386]; trichostatin A [PMID 24935251, 26272509, 27188386, 28542535]; urethane [PMID 28818685]; valproic acid [PMID 26272509, 29154799]; volatile organic compound [PMID 32699268]; vorinostat [PMID 27188386].
AFF4 is in a complex with CDK9 [PMID 20159561]; G3BP1; MYC; RORA.